Protein complexes predicted from mass spectrometry experiments, hu.MAP 3.0, confidence level 5 of 6 (1 is the highest)
Organism: Homo sapiens

Complex 11076.1: WDR1, CFL1, CORO1A, DSTN, CORO6, SYNPO, AFAP1, CORO1B, CORO1C, CFL2
Complex 11077.1: AP3B1, EPB41L2, DDAH2, EPB41, CWC27, WWC1, NAF1, EPB41L1, CWC22, EPB41L3
Complex 11078.1: SDC3, EFNB2, EPHB3, EPHA5, C22orf42, RADIL
Complex 11079.1: SPRR2D, ITGA9, HRNR, SERPINB12
Complex 11080.1: PSG9, ZBTB44, SECISBP2L
Complex 11081.1: AKAP6, SPANXN3, PCP2, TMEM38A
Complex 11082.1: ZBTB43, ZIC2, HNRNPH1, HNRNPH2, TTC23, NAGK
Complex 11083.1: TNRC6A, AGO3, TNRC6C, AGO4, AGO2, AGO1, TNRC6B
Complex 11084.1: OPA1, GCAT, RO60, KLRC1, ACSL1, MSH2, NAMPT, PEX3, BDH1, ATM, FASTKD3, ARL13B, FASTKD1, EARS2, LPCAT4, HEATR6, CYP20A1, SLC25A29, SLC25A40, COQ8B, RUSF1, SIRAL1, TFB2M, ITM2C, PISD, MAN1B1, SPG7
Complex 11085.1: CYP26A1, TAPT1, RIC3, KCNS3, SUCO
Complex 11086.1: RIPK1, RTL10, NTAN1
Complex 11087.1: HSPA13, ADAM9, EXT1, TSPAN18
Complex 11088.1: OXLD1, PARS2, HSPB9
Complex 11089.1: A8CG34, B3GALT4, ASIC1, ASIC2, ODR4, B3GAT2
Complex 11090.1: RPS4Y1, SETD6, RPS4Y2, RPL36AL
Complex 11091.1: SELENOF, TNFRSF6B, GANAB
Complex 11092.1: SUPT5H, POLR3A, POLR1C, PFDN6, POLR3G, POLR1G, POLR2D, CRCP, RECQL5, URI1, POLR1A, POLR3D, POLR1D, GTF2F2, POLR2C, POLR2E, POLR2A, LMO2, POLR2B, POLR2I, POLR2H, POLR2J, POLR2K, POLR2F, POLR2G, POLR2L, SUPT4H1, ELOA, POLR1F, RPRD2, POLR2M, CDC73, CTR9, SUPT6H, RPAP2, PAF1, LEO1, DNAAF10, RPRD1A, OR4K3, IWS1, POLR3GL, POLR3C, RPAP1, POLR2J2, POLR1E, SKIC8, POLR3F, RPAP3, GPN2, POLR1B, GPN1, RPRD1B, PDRG1, POLR3E, POLR3B, PIH1D1, ASB6, RRN3, POLR1H, UXT, GPN3, POLR3K, POLR3H, CTDP1
Complex 11093.1: SNAPC5, CDC42BPA, LURAP1L, CDC42BPB
Complex 11094.1: A6NDJ8, TGFA, RAB34, RAB3A, RAB4A, RAB5A, RAB6A, CHM, CHML, GDI1, RABIF, GDI2, RAB5C, RAB7A, RAB9A, RAB13, RABGGTB, RAB8A, RAB4B, RAB5B, RAB10, RAB14, RAB1A, RAB31, RAB32, RAB33A, INPP5A, RAB35, RAB12, MICALL2, RABGGTA, RAB8B, RAB24, RAB7B, RAB3C, PPP1R16A, RAB33B, RAB6C, RAB17, RAB1B, RAB9B, RAB6B, RAB22A
Complex 11095.1: B4GALT3, SLC19A2, ATP5PD, ATP5MG, STARD3NL, MT-ATP6, MT-ATP8, ATP5MC1, ATP5F1B, ATP5PF, ATP5PB, ACKR3, ATP5F1A, ATP5F1D, NTSR1, ATP5F1C, ATP5PO, ATP5MC3, CAV2, ATP5MF, ATP5F1E, ATP5ME, TAS2R41, KDSR, YIF1B, ZFYVE27, ITPRIPL1, CERS6, RETREG3, SLC35F2, ZDHHC22, SLC43A3, KTI12, CERS2, ATP5MK, TMEM120A, XYLT2, PIGM, POMK, GPR35, GPR108, TAS2R14, ATP5IF1, PILRB, SLC6A5
Complex 11096.1: ZSCAN12, P47929, EPPK1, KIR3DS1, DMKN
Complex 11097.1: CCL22, KDM4A, DPP8, SEPHS2
Complex 11098.1: ANKS6, ANKS3, NEK9, NEK7, NEK6, ZNF214
Complex 11099.1: PSIP1, RPS21, CPNE8, CCDC124
Complex 11100.1: KCNN4, TCL1B, DCAF8L2, ACAD11
Complex 11101.1: LAMA1, SLC25A1, SUCLG2
Complex 11102.1: CCL22, SEPHS1, SEPHS2
Complex 11103.1: AIFM1, TXN, HOXB1, AK2, GFER, CHCHD4, HOXD1, CAMTA1
Complex 11104.1: ACKR2, PRELP, TTC39A, TRPM4
Complex 11105.1: PLSCR1, NCAM1, DAZAP2, REEP1, GDE1, SIGLEC9, LHFPL6
Complex 11106.1: BCAR3, BCAR1, NEDD9, CCDC25, SH2D3C
Complex 11107.1: TP53, ZNF616, CUL7, ZNF841, ZNF761, CUL9, GLMN, UBE2F, MRI1, ZSWIM6
Complex 11108.1: DFFB, OC90, PIP4P2
Complex 11109.1: KPNA5, SPOP, WDHD1, SFT2D2, XCL1, SPOPL, NUP50
Complex 11110.1: AGPS, PEX7, ACAA1, PEX39, PEX13
Complex 11111.1: DDX3Y, NEMF, EIF5B, DDX5, DEK, PRRC2A, G3BP1, PDAP1, UBAP2L, CAPRIN1, USP10, TSLIG3B, UBAP2, FOCAD, YTHDF3, MTDH, ZNF598, SERBP1, TSLIG3A, DDX1, CCDC124, TMA16, TSLIG2, LSG1, AVEN, NOB1, G3BP2, RTRAF, RTCB
Complex 11112.1: B3GALT2, IGSF6, HFE, GNPTAB, PXYLP1
Complex 11113.1: VMAC, BANP, MAF1, RAD54B
Complex 11114.1: MAPKAPK2, CAPN13, PPP1R10, ZC3H4
Complex 11115.1: RPS27, EEFSEC, RPS27L, MROH1
